1-(2-trifluoromethoxyphenyl)-2-nitroethanone
Rattus norvegicus, Comparative Toxicogenomics Database, MeSH C576882

1-(2-trifluoromethoxyphenyl)-2-nitroethanone results in increased expression of mRNA:
- Abcb6, Abcc3, Abhd4, Acsl1, Aifm2, Ak3, Aldoa, Angptl4, Asns, Atf3, Bcat2, Bnip3, Cdk6, Cmbl, Ddit4, Dnajb9, Dpp9, Eprs1, Ero1a, Fabp3, Mims1, Fbxo30, Fech, Gadd45a, Gclc, Gclm, Gdf15, Gsr, Hmox1, Hspa5, Htatip2, Iars1, Iscu, Keap1, Mafg, Mdm2, Me1, Mmp19, Nampt, Nars1, Ninj1, Nqo1, Osgin1, Pank1, Pdia5, Pdk4, Phlda3, Pir, Plin2, Ppan, Ppfibp1, Rit1, Rrm2b, Sars1, Sat1, Sdf2l1, Slc12a8, Slc16a6, Slc1a4, Slc25a20, Slc3a2, Slc7a11, Slc7a5, Spsb1, Sqstm1, Tnfrsf21, Tp53inp1, Txnrd1, Usp3, Vars1, Wars1 (PMID 25596134)

1-(2-trifluoromethoxyphenyl)-2-nitroethanone results in increased expression of protein:
- Acaa1a, Acat1, Aco1, Acot1, Acot2, Acot5, Acox1, Acox3, Adh1c, Adh4, Aifm1, Akr7a3, Aldh1a1, Aldh1a7, Amacr, Atp5mg, Cct5, Cndp2, Cyp2ac1, Cyp2b1, Cyp2b2, Cyp2b21, Cyp2c22, CYP2C37, Cyp2c6, Cyp2c79, Cyp2g1, Cyp4a1, Cyp4a2, Cyp4a3, Decr1, Eci1, Ehhadh, Ephx1, Fabp1, Gpt, Gstm1, Gstm2, Gstm4, Gstm6, Gstm7, Gstt3, Hsd17b4, Hsdl2, Pdia6, Phb2, Shmt1, Ugt1a1, Ugt1a9, Ugt2b, UGT2B17, Ugt2b34, Ugt2b35, Ugt2b37, Usp9x (PMID 22527513)

1-(2-trifluoromethoxyphenyl)-2-nitroethanone results in decreased expression of mRNA:
- Agrn, Ambp, Arfgef2, Arhgef10, Atosa, Bhlhe40, Bmf, Cdkn1a, Cers5, Coch, Cth, Ctsc, Cyp1a2, Dnmbp, Ep400, Fas, Fgr, Got1, Igf2r, Il17rb, Itgb1, Lmcd1, Msc, Nedd9, Nfe2l2, Pdk1, Pdlim1, Pmepa1, Pnpla6, Podxl, Ppm1d, Rnd1, Rnd3, Rsrc2, Sertad1, Sesn1, Sik1, Slco2b1, Son, Sorl1, Sulf2, Taldo1, Tars1, Trafd1, Wwc2, Xbp1, Xpc (PMID 25596134)

1-(2-trifluoromethoxyphenyl)-2-nitroethanone results in decreased expression of protein:
- Abat, Abl1, Adk, Ca3, Cyp2c23, Dhrs7, Fmo3, Fmo6, Hba-a2, Hbb-b1, Hbe1, Hdhd3, HSD3B, Hsd3b1, Pah, Pklr, Rgn, Sult1a1, Sult1e1, Tkfc (PMID 22527513)

1-(2-trifluoromethoxyphenyl)-2-nitroethanone affects the activity of protein:
- Ahr, Atf4, Nfe2l2, Pparg, Tp53, Xbp1 (PMID 25596134)

1-(2-trifluoromethoxyphenyl)-2-nitroethanone affects the expression of mRNA:
- Pygl, Slc6a9, Tfe3 (PMID 25596134)
